3-hydroxybenzaldehyde:NAD+ oxidoreductase
KEGG reaction R07667

Equation
3-Hydroxybenzaldehyde + NAD+ + H2O <=> 3-Hydroxybenzoate + NADH + H+

Compounds
- H2O (C00001, H2O)
- NAD+ (C00003, C21H28N7O14P2)
- NADH (C00004, C21H29N7O14P2)
- H+ (C00080, H)
- 3-Hydroxybenzoate (C00587, C7H6O3)
- 3-Hydroxybenzaldehyde (C03067, C7H6O2)

Substrate-product pairs
- NAD+ / NADH (RC00001)
- 3-Hydroxybenzoate / 3-Hydroxybenzaldehyde (RC00075)

Pathways
- Toluene degradation (map00623)
- Microbial metabolism in diverse environments (map01120)
- Degradation of aromatic compounds (map01220)

Enzymes
- benzaldehyde dehydrogenase (NAD+) (EC 1.2.1.28)
- 4-hydroxybenzaldehyde dehydrogenase (NAD+) (EC 1.2.1.64)

Orthologs
- benzaldehyde dehydrogenase (NAD) (xylC, K00141)
